MNXR132364: reaction in the MetaNetX namespace

Reaction: N-[(R)-3-Hydroxybutyryl]-L-glutamyl-L-leucyl-6-aminohexanyl-L-aspartyl-D-leucyl-L-leucyl-N-acetylcysteamine thioester (MNXM164929) + H2O (WATER) = N-[(R)-3-Hydroxybutyryl]-L-glutamyl-L-leucyl-6-aminohexanyl-L-aspartyl-D-leucyl-L-leucine (MNXM168414) + N-acetylcysteamine (MNXM63546)
Not balanced or not checked.
Compounds:
- N-[(R)-3-Hydroxybutyryl]-L-glutamyl-L-leucyl-6-aminohexanyl-L-aspartyl-D-leucyl-L-leucyl-N-acetylcysteamine thioester (MNXM164929; sabiorkM:29467)
- H2O (WATER; mnx:WATER), H2O, charge 0, SMILES [H]O[H]
- N-[(R)-3-Hydroxybutyryl]-L-glutamyl-L-leucyl-6-aminohexanyl-L-aspartyl-D-leucyl-L-leucine (MNXM168414; sabiorkM:29468)
- N-acetylcysteamine (MNXM63546; chebi:74410), C4H9NOS, charge 0, SMILES CC(=O)NCCS
EC numbers: 3.1.2

The same reaction in each source database:
- SABIO-RK 13820: H2O + N-[(R)-3-Hydroxybutyryl]-L-glutamyl-L-leucyl-6-aminohexanyl-L-aspartyl-D-leucyl-L-leucyl-N-acetylcysteamine thioester = N-Acetylcysteamine + N-[(R)-3-Hydroxybutyryl]-L-glutamyl-L-leucyl-6-aminohexanyl-L-aspartyl-D-leucyl-L-leucine
